# LPIN1 (Phosphatidate phosphatase LPIN1, Q14693, 3), Homo sapiens

Lipid metabolism enzyme curated in SwissLipids (SLP:000000882). Curated reactions: 12.

- H2O + 1,2-di-(9Z-octadecenoyl)-sn-glycero-3-phosphate => 1,2-di-(9Z-octadecenoyl)-sn-glycerol + phosphate [RHEA:43245]
- H2O + 1,2-di-(9Z,12Z-octadecadienoyl)-sn-glycero-3-phosphate => phosphate + 1,2-di-(9Z,12Z-octadecadienoyl)-sn-glycerol [RHEA:43241]
- H2O + 1,2-di-(5Z,8Z,11Z,14Z-eicosatetraenoyl)-sn-glycero-3-phosphate => 1,2-di-(5Z,8Z,11Z,14Z-eicosatetraenoyl)-sn-glycerol + phosphate [RHEA:43249]
- H2O + 1,2-di-(4Z,7Z,10Z,13Z,16Z,19Z-docosahexaenoyl)-sn-glycero-3-phosphate => 1,2-di-(4Z,7Z,10Z,13Z,16Z,19Z-docosahexaenoyl)-sn-glycerol + phosphate [RHEA:43253]
- H2O + 1-hexadecanoyl-2-(9Z-octadecenoyl)-sn-glycero-3-phosphate => phosphate + 1-hexadecanoyl-2-(9Z-octadecenoyl)-sn-glycerol [RHEA:41256]
- H2O + 1-hexadecanoyl-2-(9Z,12Z-octadecadienoyl)-sn-glycero-3-phosphate => 1-hexadecanoyl-2-(9Z,12Z-octadecadienoyl)-sn-glycerol + phosphate [RHEA:43257]
- H2O + 1-hexadecanoyl-2-(5Z,8Z,11Z,14Z-eicosatetraenoyl)-sn-glycero-3-phosphate => 1-hexadecanoyl-2-(5Z,8Z,11Z,14Z-eicosatetraenoyl)-sn-glycerol + phosphate [RHEA:43261]
- 1-hexadecanoyl-2-(4Z,7Z,10Z,13Z,16Z,19Z-docosahexaenoyl)-sn-glycero-3-phosphate + H2O => 1-hexadecanoyl-2-(4Z,7Z,10Z,13Z,16Z,19Z-docosahexaenoyl)-sn-glycerol + phosphate [RHEA:43281]
- 1-octadecanoyl-2-(9Z-octadecenoyl)-sn-glycero-3-phosphate + H2O => phosphate + 1-octadecanoyl-2-(9Z-octadecenoyl)-sn-glycerol [RHEA:43285]
- H2O + 1-octadecanoyl-2-(9Z,12Z-octadecadienoyl)-sn-glycero-3-phosphate => phosphate + 1-octadecanoyl-2-(9Z,12Z-octadecadienoyl)-sn-glycerol [RHEA:43289]
- 1-octadecanoyl-2-(5Z,8Z,11Z,14Z-eicosatetraenoyl)-sn-glycero-3-phosphate + H2O => phosphate + 1-octadecanoyl-2-(5Z,8Z,11Z,14Z-eicosatetraenoyl)-sn-glycerol [RHEA:43293]
- H2O + 1-octadecanoyl-2-(4Z,7Z,10Z,13Z,16Z,19Z-docosahexaenoyl)-sn-glycero-3-phosphate => 1-octadecanoyl-2-(4Z,7Z,10Z,13Z,16Z,19Z-docosahexaenoyl)-sn-glycerol + phosphate [RHEA:43297]